Hexobarbital
Pan troglodytes, Comparative Toxicogenomics Database, MeSH D006591

Interactions in context:
- Hexobarbital inhibits the reaction [CYP3A4 protein results in increased oxidation of 7-benzyloxy-4-trifluoromethylcoumarin] (PMID 19299527)
